tesaglitazar
Homo sapiens, Comparative Toxicogenomics Database, MeSH C501413

Tesaglitazar results in increased activity of protein:
- PPARA, PPARG (PMID 12401884)

Tesaglitazar results in increased expression of protein:
- FABP1 (PMID 12401884)

Interactions in context:
- [tesaglitazar co-treated with Oleic Acid] results in increased expression of ACOX1 mRNA (PMID 24534255)
- [Oleic Acid co-treated with tesaglitazar] results in increased expression of ALB mRNA (PMID 24534255)
- [Oleic Acid co-treated with tesaglitazar] results in increased expression of APOC3 mRNA (PMID 24534255)
- tesaglitazar promotes the reaction [Oleic Acid results in increased expression of CPT1A mRNA] (PMID 24534255)
- [Oleic Acid co-treated with tesaglitazar] results in increased expression of CPT2 mRNA (PMID 24534255)
- [Oleic Acid co-treated with tesaglitazar] results in increased expression of ECH1 mRNA (PMID 24534255)
- [Oleic Acid co-treated with tesaglitazar] results in increased expression of ELOVL6 mRNA (PMID 24534255)
- [tesaglitazar results in increased activity of PPARA protein] which results in increased expression of FABP1 protein (PMID 12401884)
- [Oleic Acid co-treated with tesaglitazar] affects the expression of NR1H3 mRNA (PMID 24534255)
- tesaglitazar promotes the reaction [Oleic Acid results in increased expression of PLIN2 mRNA] (PMID 24534255)
- tesaglitazar promotes the reaction [Oleic Acid results in increased expression of PLIN4 mRNA] (PMID 24534255)
- tesaglitazar binds to and results in increased activity of PPARA protein (PMID 17610302)
- tesaglitazar binds to and results in increased activity of PPARG protein (PMID 17610302)
- [Oleic Acid co-treated with tesaglitazar] results in increased expression of SCD1 mRNA (PMID 24534255)

Effects on cell and tissue processes:
- [Oleic Acid co-treated with tesaglitazar] results in increased fatty acid oxidation, in Liver, Cell Line, Tumor (PMID 24534255)
